C1c-C5a:C8y+*-*+S2a:C1a+O1a-C1a+O5a
KEGG reaction class RC02882 (atom-type changes at the reaction centre, the different atoms and the matched atoms)

Substrate-product pairs
  2-(alpha-Hydroxyethyl)thiamine diphosphate / [Dihydrolipoyllysine-residue acetyltransferase] S-acetyldihydrolipoyllysine

Reactions
  2-(alpha-Hydroxyethyl)thiamine diphosphate + Enzyme N6-(lipoyl)lysine <=> [Dihydrolipoyllysine-residue acetyltransferase] S-acetyldihydrolipoyllysine + Thiamin diphosphate (R03270)

Pathways
  Glycolysis / Gluconeogenesis (rn00010)
  Citrate cycle (TCA cycle) (rn00020)
  Pyruvate metabolism (rn00620)
  Lipoic acid metabolism (rn00785)

Orthologs
  pyruvate dehydrogenase E1 component subunit alpha [EC:1.2.4.1] (K00161)
  pyruvate dehydrogenase E1 component subunit beta [EC:1.2.4.1] (K00162)
  pyruvate dehydrogenase E1 component [EC:1.2.4.1] (K00163)
